Pathway figure: Functional Analysis of Metabolic Channeling and Regulation in Lignin Biosynthesis: A Computational Approach
Paper: Functional Analysis of Metabolic Channeling and Regulation in Lignin Biosynthesis: A Computational Approach. Yun Lee, et al. PLoS Comput Biol. 2012 Nov;8(11):e1002769. PMC3493464, F1
Candidate Homo sapiens genes, from OCR of the figure and alias matching: CAD, CCR1, CCR2, COMT

Caption: The widely accepted generic pathway consists of black arrows. It leads to the biosynthesis of three hydroxycinnamyl alcohol monomers that in turn give rise to p-hydroxyphenyl (H), guaiacyl (G), and syringyl (S) subunits of lignin. Listed next to each reaction arrow are the catalyzing enzymes, which are highlighted in bold if considered major. The lycophyte Selaginella moellendorffi contains two bi-functional enzymes, SmF5H and SmCOMT, which are shown in blue. Co-expression of these two enzymes would permit S. moellendorffi to synthesize coniferyl and sinapyl alcohol directly from p-coumaryl aldehyde and p-coumaryl alcohol. By contrast, Medicago truncatula has two functionally distinct isoforms of CCR, which are shown in red. The green arrow that connects caffeyl aldehyde to coniferyl aldehyde denotes the only non-canonical reaction that is likely to be functional in both S. moellendorffi and M. truncatula. Abbreviations: CAD, cinnamyl alcohol dehydrogenase; CCoAOMT, caffeoyl CoA O-methyltransferase; CCR, cinnamoyl CoA reductase; C3′H, p-coumaroyl shikimate 3′-hydroxylase; C4H, cinnamate 4-hydroxylase; 4CL, 4-coumarate:CoA ligase; COMT, caffeic acid O-methyltransferase; F5H, ferulate 5-hydroxylase; HCT, hydroxycinnamoyl-CoA:shikimate hydroxycinnamoyl transferase; PAL, L-phenylalanine ammonia-lyase.
